kininogen:C1q binding protein tetramer (kininogen:C1q binding protein tetramer [plasma membrane])
Signalling relations curated in SPIKE. Organism: Homo sapiens.
Generated from Reactome kininogen_C1q_binding_protein_tetramer__plasma_membrane_1. Matched to Reactome activated kininogen:C1q binding protein tetramer [plasma membrane]

- Complex with members: C1QBP, KNG1